Organism: Homo sapiens
Source: LOCATE, locational category of intercellular communication

Members (5697):
- , A1CF, AADAT, AAGAB, AAK1, AARS1, AASDHPPT, AASS, AATF, ABCA7, ABCB10, ABCB6, ABCB7, ABCB8, ABCC1, ABCC2, ABCC5, ABCC6, ABCC8, ABCC9, ABCD1, ABCD2, ABCD3, ABCD4, ABCG1, ABCG2, ABCG5, ABCG8, ABI2, ABI3, ABL1, ABL2, ABLIM1, ABO, ABT1, ACAA1, ACAA2, ACACA, ACACB, ACAD11, ACAD8, ACAD9, ACADM, ACADS, ACADSB, ACAT2, ACBD5, ACD, ACE, ACE2
- ACHE, ACIN1, ACLY, ACO1, ACO2, ACOT11, ACOT12, ACOT2, ACOT4, ACOT7, ACOT8, ACOX1, ACP1, ACSL3, ACSL4, ACSL5, ACSS1, ACTA1, ACTA2, ACTB, ACTC1, ACTG1, ACTG2, ACTL6A, ACTL6B, ACTN1, ACTN2, ACTN4, ACVR1B, ACVR2A, ACVR2B, ACVRL1, ACY1, ADAM10, ADAM12, ADAM15, ADAM17, ADAM18, ADAM2, ADAM22, ADAM8, ADAM9, ADAMTS1, ADAMTS13, ADAP1, ADAR, ADARB1, ADCY2, ADCY5, ADCY9
- ADCYAP1, ADD1, ADD3, ADGRA2, ADGRB3, ADGRE2, ADGRE5, ADGRG1, ADH1A, ADH1B, ADH4, ADH5, ADH7, ADI1, ADIPOR1, ADIPOR2, ADK, ADNP, ADNP2, ADORA1, ADORA2A, ADORA2B, ADPRS, ADRA2C, ADRB1, ADRB2, ADRM1, ADSL, ADSS1, ADSS2, AEBP2, AFDN, AFF1, AFF3, AFF4, AFG3L2, AFMID, AGA, AGBL5, AGER, AGFG1, AGGF1, AGK, AGL, AGO1, AGO2, AGO3, AGO4, AGPS, AGR3
- AGTR1, AGTR2, AHCTF1, AHI1, AHNAK, AHNAK2, AHR, AHSA1, AICDA, AIF1L, AIFM1, AIM2, AIMP1, AIMP2, AIP, AIPL1, AIRE, AJUBA, AK1, AK2, AK3, AK4, AK5, AK6, AKAP1, AKAP11, AKAP12, AKAP13, AKAP5, AKAP7, AKAP8, AKAP8L, AKR1A1, AKR1B1, AKR1C1, AKR1C3, AKR1C4, AKR1D1, AKR1E2, AKR7A2, AKR7A3, AKT1, AKT1S1, AKT2, AKT3, AKTIP, ALAD, ALAS1, ALAS2, ALCAM
- ALDH18A1, ALDH1A1, ALDH1A3, ALDH1B1, ALDH1L1, ALDH2, ALDH3A1, ALDH3A2, ALDH4A1, ALDH9A1, ALDOA, ALDOB, ALG6, ALG8, ALK, ALKBH1, ALKBH2, ALKBH3, ALOX12, ALOX15, ALOX15B, ALOX5, ALOX5AP, ALPL, ALX3, ALX4, ALYREF, AMD1, AMFR, AMH, AMHR2, AMOT, AMOTL1, AMT, ANAPC11, ANG, ANK1, ANK2, ANK3, ANKRA2, ANKRD11, ANKRD27, ANKS1B, ANKS3, ANLN, ANP32A, ANP32B, ANP32E, ANPEP, ANTXR1
- ANTXR2, ANXA11, ANXA13, ANXA2, ANXA3, ANXA4, ANXA5, ANXA6, ANXA7, ANXA9, AOAH, AOX1, AP1AR, AP1B1, AP1G1, AP1G2, AP1M1, AP1M2, AP1S1, AP1S2, AP1S3, AP2A1, AP2A2, AP2B1, AP2M1, AP2S1, AP3B1, AP3B2, AP3D1, AP3M2, AP3S1, AP3S2, AP4B1, AP4E1, AP4M1, AP4S1, APAF1, APBA2, APBA3, APBB1, APBB1IP, APBB3, APC, APC2, APEH, APEX1, API5, APIP, APLF, APLNR
- APLP1, APLP2, APOA1, APOBEC1, APOBEC3A, APOBEC3G, APOC1, APOE, APOM, APP, APPBP2, APPL1, APPL2, APRT, APTX, AQP1, AQP10, AQP2, AQP4, AQP5, AR, ARAF, ARAP3, ARC, ARCN1, AREG, ARF1, ARF4, ARF5, ARF6, ARFGAP1, ARFGAP3, ARFGEF1, ARFGEF2, ARFIP1, ARFIP2, ARG1, ARG2, ARHGAP10, ARHGAP17, ARHGAP26, ARHGAP32, ARHGAP35, ARHGAP39, ARHGAP5, ARHGAP8, ARHGDIB, ARHGEF1, ARHGEF10L, ARHGEF11
- ARHGEF12, ARHGEF2, ARHGEF4, ARHGEF6, ARHGEF7, ARID1A, ARID1B, ARID3A, ARID4A, ARID4B, ARID5B, ARIH1, ARIH2, ARL1, ARL2BP, ARL3, ARL5A, ARL6, ARL6IP1, ARNT, ARNT2, ARPP19, ARR3, ARRB1, ARRB2, ART3, ARX, AS3MT, ASAH1, ASAH2, ASAP1, ASAP2, ASB1, ASB6, ASCC1, ASCC2, ASCC3, ASF1A, ASF1B, ASGR1, ASGR2, ASH1L, ASH2L, ASIC2, ASNS, ASPM, ASPSCR1, ASRGL1, ASS1, ASXL1
- ATAD3A, ATAD3B, ATE1, ATF1, ATF2, ATF3, ATF4, ATF5, ATF6, ATF6B, ATF7, ATF7IP, ATG10, ATG12, ATG16L1, ATG3, ATG4A, ATG4B, ATG5, ATG7, ATG9A, ATL1, ATM, ATN1, ATP12A, ATP1A1, ATP1A2, ATP1A3, ATP1A4, ATP1B1, ATP1B3, ATP2A1, ATP2A2, ATP2B1, ATP2B3, ATP2B4, ATP4A, ATP4B, ATP5F1A, ATP5F1B, ATP5F1C, ATP5F1D, ATP5IF1, ATP5MF, ATP5MG, ATP5PF, ATP5PO, ATP6AP1, ATP6AP2, ATP7A
- ATP7B, ATR, ATRIP, ATRX, ATXN1, ATXN3, AUH, AUP1, AURKA, AURKB, AURKC, AVP, AVPR2, AXIN1, AXL, AZI2, AZU1, B3GAT2, B3GAT3, B3GNT2, B4GALNT1, B4GALT1, B4GALT7, BABAM1, BABAM2, BACC1, BACE1, BACE2, BACH1, BACH2, BAD, BAG1, BAG2, BAG3, BAG6, BAIAP2, BANF1, BANF2, BANP, BAP1, BARD1, BARHL2, BATF, BAX, BAZ1A, BAZ1B, BAZ2A, BAZ2B, BBC3, BBOX1
- BBS1, BBS4, BBX, BCAM, BCAP29, BCAP31, BCAR1, BCAS2, BCAT1, BCAT2, BCCIP, BCKDHA, BCKDHB, BCKDK, BCL11A, BCL11B, BCL2, BCL2A1, BCL2L1, BCL2L10, BCL2L11, BCL2L14, BCL2L15, BCL2L2, BCL6, BCL7A, BCL9, BCLAF1, BCOR, BCR, BDH2, BECN1, BEGAIN, BEST1, BET1, BET1L, BFSP1, BFSP2, BGLAP, BHLHA15, BHMT, BICD1, BICD2, BID, BIK, BIN1, BIN2, BIRC2, BIRC3, BIRC5
- BIRC6, BIRC7, BIRC8, BLM, BLMH, BLNK, BLVRA, BLVRB, BLZF1, BMAL1, BMAL2, BMF, BMI1, BMP1, BMP2K, BMP6, BMPR1A, BMPR1B, BMPR2, BMS1, BMX, BNC1, BNIP2, BNIP3, BNIP3L, BOP1, BPTF, BRAF, BRAP, BRCA1, BRCC3, BRD1, BRD2, BRD3, BRD4, BRD7, BRDT, BRMS1, BRPF1, BRPF3, BRSK1, BRSK2, BSCL2, BSG, BSPRY, BST1, BST2, BTAF1, BTBD1, BTBD2
- BTC, BTLA, BTRC, BUB1, BUB1B, BUB3, BUD31, BYSL, BZW1, BZW2, C11orf54, C19orf53, C1D, C1QBP, C1QTNF7, C1QTNF9, C1QTNF9B, C2CD4B, C3, C3AR1, CA1, CA12, CA13, CA2, CA6, CA8, CA9, CAB39, CABIN1, CABLES1, CABP1, CABP2, CACNA1B, CACNA1C, CACNA2D1, CACNA2D2, CACNA2D3, CACNA2D4, CACNB1, CACNB2, CACNB3, CACNG2, CACNG3, CACYBP, CADM3, CADPS, CAGE1, CALB1, CALB2, CALCOCO2
- CALCR, CALD1, CALM1, CALM2, CALM3, CALML3, CALR, CALU, CAMK1, CAMK1D, CAMK1G, CAMK2A, CAMK2B, CAMK2D, CAMK2G, CAMK4, CAMKK1, CAMKK2, CAMKV, CAMLG, CAMTA1, CAND1, CANX, CAP1, CAPG, CAPN1, CAPN10, CAPN13, CAPN2, CAPN3, CAPN5, CAPN7, CAPN9, CAPRIN1, CAPRIN2, CAPS, CAPSL, CAPZA1, CAPZA2, CAPZA3, CAPZB, CARD11, CARD19, CARD8, CARD9, CARHSP1, CARM1, CASC3, CASK, CASKIN1
- CASP1, CASP10, CASP2, CASP3, CASP4, CASP6, CASP7, CASP8, CASP8AP2, CASP9, CASQ1, CASR, CAT, CAV1, CAV2, CBFA2T3, CBFB, CBL, CBLB, CBLC, CBR1, CBS, CBX1, CBX2, CBX3, CBX4, CBX5, CBX6, CBX7, CBX8, CBY1, CC2D1A, CCAR1, CCAR2, CCDC59, CCDC8, CCDC86, CCDC88A, CCDC91, CCHCR1, CCL1, CCL20, CCM2, CCN1, CCNA1, CCNA2, CCNB1, CCNB1IP1, CCNB2, CCNB3
- CCNC, CCND1, CCND2, CCND3, CCNDBP1, CCNE1, CCNE2, CCNF, CCNG1, CCNG2, CCNH, CCNK, CCNL1, CCNL2, CCNO, CCNT1, CCNT2, CCNY, CCR9, CCS, CCT2, CCT3, CCT4, CCT5, CCT6A, CCT6B, CCT7, CCT8, CD151, CD160, CD163, CD163L1, CD180, CD19, CD1B, CD2, CD200, CD207, CD209, CD226, CD247, CD27, CD274, CD276, CD28, CD2AP, CD300A, CD320, CD38, CD3E
- CD3G, CD4, CD40, CD44, CD46, CD47, CD5, CD52, CD53, CD58, CD59, CD63, CD68, CD69, CD7, CD70, CD74, CD79A, CD79B, CD80, CD81, CD83, CD84, CD86, CD8A, CD8B, CD9, CD93, CD96, CDA, CDAN1, CDC123, CDC14A, CDC14B, CDC20, CDC23, CDC25A, CDC25B, CDC25C, CDC27, CDC34, CDC37, CDC37L1, CDC40, CDC42, CDC42BPB, CDC42EP1, CDC42EP3, CDC42SE2, CDC45
- CDC5L, CDC6, CDC7, CDC73, CDCA3, CDCA7, CDCA8, CDCP1, CDH1, CDH10, CDH12, CDH17, CDH2, CDH23, CDH24, CDH3, CDH4, CDHR1, CDHR2, CDK1, CDK11A, CDK11B, CDK12, CDK13, CDK14, CDK16, CDK19, CDK2, CDK20, CDK2AP1, CDK3, CDK4, CDK5, CDK6, CDK7, CDK8, CDK9, CDKL1, CDKL2, CDKL3, CDKN1A, CDKN1B, CDKN1C, CDKN2A, CDKN2AIP, CDKN2B, CDKN2C, CDKN2D, CDKN3, CDON
- CDS1, CDS2, CDX2, CDY1, CDY2A, CDYL, CEACAM1, CEACAM6, CEBPA, CEBPB, CEBPD, CEBPE, CEBPG, CEBPZ, CECR2, CEL, CELF1, CELF2, CELF3, CELF5, CENPA, CENPB, CENPC, CENPE, CENPF, CENPH, CENPM, CENPU, CENPV, CEP131, CEP152, CEP192, CEP250, CEP57, CERS6, CERT1, CES1, CES2, CETN2, CETN3, CFAP184, CFAP263, CFAP410, CFC1, CFH, CFL1, CFL2, CGGBP1, CHAF1A, CHAF1B
- CHAMP1, CHAT, CHD1, CHD1L, CHD3, CHD4, CHD7, CHEK2, CHFR, CHIA, CHKA, CHKB, CHL1, CHM, CHML, CHMP2A, CHMP2B, CHMP3, CHMP4A, CHN1, CHN2, CHP1, CHRAC1, CHRM3, CHRM4, CHRNA2, CHRNA3, CHRNA4, CHRNA5, CHRNA7, CHRNB2, CHRNB3, CHRNB4, CHRNE, CHUK, CHURC1, CIAPIN1, CIB2, CIDEB, CIDEC, CIP2A, CIRBP, CISD2, CIT, CITED1, CITED2, CITED4, CIZ1, CKAP5, CKB
- CKM, CKMT1A, CLASP1, CLASP2, CLC, CLCA1, CLCN1, CLCN3, CLCN5, CLCN6, CLCN7, CLDN1, CLDN2, CLDN7, CLEC11A, CLEC12A, CLEC1B, CLEC4A, CLEC4D, CLEC4E, CLEC4F, CLEC5A, CLEC6A, CLGN, CLIC2, CLIC3, CLIC4, CLIC5, CLINT1, CLIP1, CLIP2, CLK1, CLK2, CLK3, CLMN, CLN3, CLOCK, CLPP, CLPX, CLSPN, CLTA, CLTB, CLTC, CLU, CMSS1, CNDP1, CNDP2, CNGA1, CNGA4, CNKSR1
- CNN2, CNN3, CNNM1, CNNM2, CNNM3, CNNM4, CNOT1, CNOT2, CNOT3, CNOT4, CNOT6, CNOT7, CNOT9, CNR1, CNTFR, CNTN1, CNTN2, CNTNAP1, COA6, COG4, COG5, COG6, COG7, COIL, COL13A1, COL17A1, COL18A1, COLEC12, COMT, COP1, COPA, COPB1, COPB2, COPE, COPG1, COPG2, COPS2, COPS5, COPS6, COPS7B, COPS8, COPZ2, COQ4, COQ7, COQ8A, CORO1C, COX6C, COX7C, CPAP, CPB1
- CPD, CPEB1, CPM, CPNE4, CPNE6, CPSF1, CPSF2, CPSF4, CPT2, CR2, CRABP1, CRABP2, CRB2, CREB1, CREB3, CREB3L1, CREB3L2, CREB3L3, CREB5, CREBBP, CREBZF, CREG1, CRELD1, CRH, CRHR1, CRIP2, CRIPT, CRK, CRKL, CRLF2, CRMP1, CRNKL1, CRP, CRTC1, CRTC2, CRX, CRY1, CRY2, CRYAA, CRYAB, CRYBB1, CRYGD, CRYM, CS, CSDE1, CSE1L, CSF1, CSF2RB, CSK, CSNK1A1
- CSNK1A1L, CSNK1D, CSNK1E, CSNK1G2, CSNK2A1, CSNK2A2, CSNK2B, CSPG4, CSRP1, CSRP3, CST7, CSTA, CSTB, CSTF1, CSTF2, CSTF2T, CSTF3, CTBP1, CTBP2, CTCF, CTDP1, CTDSP2, CTDSPL, CTH, CTLA4, CTNNA1, CTNNA2, CTNNA3, CTNNAL1, CTNNB1, CTNNBIP1, CTNNBL1, CTNND1, CTPS1, CTSA, CTSB, CTSC, CTSD, CTSE, CTSF, CTSG, CTSH, CTSK, CTSL, CTSS, CTSV, CTSZ, CTTN, CTU2, CUL1
- CUL2, CUL3, CUL4A, CUL5, CUL9, CUTA, CUX2, CWC27, CX3CL1, CXADR, CXCL5, CXCR4, CXXC4, CYB5B, CYB5R4, CYBA, CYCS, CYFIP1, CYFIP2, CYGB, CYLD, CYP11A1, CYP11B1, CYP11B2, CYP17A1, CYP19A1, CYP1A1, CYP26B1, CYP27B1, CYP2A13, CYP2A6, CYP2B6, CYP2C18, CYP2C19, CYP2C8, CYP2C9, CYP2D6, CYP2E1, CYP3A4, CYP3A7, CYP46A1, CYP51A1, CYP7A1, CYRIA, CYSLTR1, CYTH1, CYTH2, CYTH3, DAAM1, DAB2
- DACH1, DAD1, DAO, DAP3, DAPK1, DAPK2, DAPK3, DARS1, DAXX, DBF4, DBF4B, DBI, DBN1, DBP, DBT, DCAF10, DCAF13, DCAF6, DCAF7, DCC, DCK, DCLK1, DCLRE1A, DCLRE1B, DCLRE1C, DCP1A, DCP1B, DCP2, DCPS, DCTN1, DCTN6, DCUN1D4, DCX, DDAH1, DDAH2, DDB1, DDB2, DDC, DDHD2, DDIT3, DDIT4, DDN, DDO, DDOST, DDR1, DDT, DDX1, DDX11, DDX17, DDX18
- DDX19A, DDX19B, DDX20, DDX21, DDX23, DDX27, DDX28, DDX31, DDX39A, DDX3X, DDX42, DDX43, DDX46, DDX47, DDX5, DDX51, DDX52, DDX53, DDX55, DDX56, DDX6, DEAF1, DECR1, DECR2, DEFA1B, DEFB1, DEFB4A, DEK, DEPTOR, DERL1, DERL2, DERL3, DET1, DFFA, DFFB, DGCR6, DGCR8, DGKD, DGKH, DGKZ, DGUOK, DHCR24, DHCR7, DHFR, DHODH, DHRS4, DHX15, DHX16, DHX36, DHX37
- DHX38, DHX8, DHX9, DIABLO, DIAPH1, DIAPH2, DICER1, DIDO1, DIMT1, DIP2A, DIRAS1, DIRAS2, DIS3, DISC1, DISP1, DIXDC1, DKC1, DLD, DLG2, DLG3, DLGAP5, DLK1, DLL1, DLL3, DLL4, DLST, DLX3, DLX5, DMAP1, DMBT1, DMC1, DMD, DMGDH, DMPK, DMRT1, DMTN, DNAAF5, DNAI1, DNAJA1, DNAJA2, DNAJA3, DNAJB2, DNAJB5, DNAJB6, DNAJC3, DNAJC5, DNAJC7, DNASE1L1, DNASE1L3, DNM1
- DNM1L, DNM3, DNMBP, DNMT1, DNMT3A, DNMT3B, DNMT3L, DNPH1, DNTT, DNTTIP1, DNTTIP2, DOCK1, DOCK2, DOCK8, DOCK9, DOK1, DPAGT1, DPF3, DPH3, DPP10, DPP6, DPP7, DPP8, DPP9, DPPA3, DPYSL2, DPYSL3, DPYSL4, DR1, DRAP1, DRD2, DRD3, DROSHA, DSC1, DSC2, DSG1, DSG2, DSN1, DSP, DST, DTD1, DTD2, DTL, DTNA, DTNB, DTNBP1, DTX1, DTX2, DTX3, DTX3L
- DUOX1, DUOX2, DUOXA1, DUOXA2, DUSP10, DUSP11, DUSP13A, DUSP13B, DUSP14, DUSP15, DUSP16, DUSP3, DUSP4, DUSP5, DUSP6, DUSP7, DUT, DUX4, DVL1, DVL2, DVL3, DYNC1H1, DYNC1I1, DYNC1I2, DYNC1LI1, DYNC1LI2, DYNC2H1, DYNC2LI1, DYNLL1, DYRK1A, DYRK1B, DYRK2, DZIP1, E2F1, E2F2, E2F3, E2F4, E2F5, E2F6, E2F8, E4F1, EAF2, EBF1, EBF2, EBI3, EBP, ECH1, ECHS1, ECI1, ECI2
- ECSIT, ECT2, EDC4, EDF1, EEA1, EED, EEF1B2, EEF1E1, EEF1G, EEF2, EEF2K, EEFSEC, EEPD1, EFCAB6, EFNA1, EFNA2, EFNA5, EFNB1, EFNB2, EFNB3, EFTUD2, EGFR, EGLN1, EGR1, EHMT1, EHMT2, EIF1AX, EIF1B, EIF2A, EIF2AK2, EIF2AK3, EIF2B1, EIF2B2, EIF2B3, EIF2B4, EIF2B5, EIF2S1, EIF2S2, EIF2S3, EIF3A, EIF3J, EIF4A1, EIF4A3, EIF4E, EIF4EBP1, EIF4ENIF1, EIF4G1, EIF4H, EIF5, EIF5A
- EIF6, ELAC1, ELANE, ELAVL1, ELF1, ELK1, ELK3, ELK4, ELL, ELL3, ELMO1, ELMO2, ELMO3, ELOA, ELOB, ELOC, EMB, EMD, EML1, EML2, EML4, EMSY, EN2, ENAH, ENDOU, ENG, ENO1, ENO2, ENO3, ENPP1, ENPP2, ENSA, ENTPD5, EP300, EPAS1, EPB41, EPB41L1, EPB41L2, EPB41L3, EPCAM, EPGN, EPHA2, EPHA3, EPHA4, EPHA7, EPHA8, EPHB1, EPHB2, EPHB3, EPHB4
- EPHX2, EPM2A, EPN1, EPOR, EPRS1, EPS15, EPS8, EPX, ERAP1, ERAP2, ERBB2, ERBB3, ERBB4, ERBIN, ERC1, ERC2, ERCC1, ERCC2, ERCC4, ERCC5, ERCC6, ERCC6L2, ERCC8, EREG, ERG, ERH, ERI2, ERLIN1, ERLIN2, ERN1, ERO1A, ERO1B, ERP29, ERP44, ERRFI1, ERVW-1, ESCO1, ESCO2, ESF1, ESPL1, ESR1, ESR2, ESRP1, ESRP2, ESRRA, ESRRB, ESRRG, ESS2, ETFA, ETFB
- ETHE1, ETNPPL, ETS1, ETS2, ETV1, ETV5, ETV6, ETV7, EVL, EWSR1, EXO1, EXOC4, EXOC5, EXOC6, EXOC7, EXOC8, EXOG, EXOSC10, EXOSC2, EXOSC3, EXOSC4, EXOSC5, EXOSC7, EXOSC8, EXOSC9, EXT1, EXT2, EXTL3, EYA1, EYA2, EYA3, EYA4, EZH2, EZR, F11, F11R, F2R, F3, F5, F9, FAAH, FAAP24, FABP2, FABP3, FABP4, FABP5, FABP7, FADD, FAF1, FAH
- FAHD1, FAM133B, FAM136A, FAM210A, FAM50A, FAM90A1, FAM98A, FAM9B, FAM9C, FANCA, FANCC, FANCD2, FANCF, FANCG, FANCM, FAS, FASN, FBH1, FBP1, FBXL16, FBXL18, FBXL2, FBXL4, FBXL5, FBXL7, FBXO11, FBXO2, FBXO21, FBXO25, FBXO3, FBXO30, FBXO31, FBXO32, FBXO38, FBXO5, FBXO7, FBXW11, FBXW2, FBXW7, FCAR, FCER1A, FCER2, FCGR3A, FCGRT, FCHO2, FDX1, FECH, FEN1, FES, FEZ1
- FGF1, FGF18, FGF2, FGF8, FGFBP2, FGFR1, FGFR2, FGFR3, FGFR4, FGG, FGL1, FGR, FH, FHIT, FHL2, FHL3, FHL5, FILIP1, FIP1L1, FIS1, FKBP10, FKBP14, FKBP1A, FKBP1B, FKBP2, FKBP3, FKBP4, FKBP5, FKBP8, FKRP, FLCN, FLI1, FLII, FLNA, FLOT1, FLOT2, FLRT1, FLRT3, FLT1, FLT3, FLT3LG, FN1, FNDC5, FNTA, FNTB, FOLH1, FOLR1, FOS, FOSL1, FOSL2
- FOXA1, FOXA2, FOXC1, FOXC2, FOXG1, FOXJ2, FOXK1, FOXK2, FOXL2, FOXM1, FOXN3, FOXO1, FOXO4, FOXP1, FOXP2, FOXP3, FOXP4, FOXR1, FPGS, FPGT, FRA10AC1, FRAT1, FRAT2, FRK, FRMPD4, FRS2, FRS3, FSCN1, FTSJ3, FUBP1, FUBP3, FURIN, FUS, FUT8, FXN, FXR1, FXR2, FXYD1, FXYD2, FXYD3, FXYD5, FXYD6, FYN, FZD1, FZD2, FZD3, FZD7, FZD9, FZR1, G3BP1
- G3BP2, G6PD, GAA, GAB2, GABARAP, GABARAPL1, GABARAPL2, GABBR1, GABPA, GABPB1, GABRA1, GABRA3, GABRA4, GABRA5, GABRB1, GABRG1, GABRG2, GABRR1, GAD1, GADD45A, GADD45B, GADD45G, GAK, GAL3ST1, GALC, GALK2, GALM, GALNT1, GALNT12, GANAB, GAP43, GAR1, GARS1, GAS2L1, GAS7, GATA1, GATA3, GATA4, GATAD1, GATAD2A, GATAD2B, GBA1, GBF1, GBP1, GBP2, GBP3, GC, GCC2, GCDH, GCFC2
- GCK, GCKR, GCN1, GDA, GDAP1, GDI2, GDPGP1, GEM, GEMIN2, GEMIN4, GEMIN5, GEMIN6, GEMIN7, GEN1, GET1, GET3, GET4, GFER, GFI1, GFM2, GFRA1, GFRA2, GFRA3, GFRA4, GGA1, GGA2, GGA3, GGH, GGPS1, GGT1, GGT5, GHR, GHRHR, GID8, GIMAP7, GINS4, GIT1, GIT2, GJA1, GJB1, GJB2, GJC1, GJD2, GK, GLA, GLB1, GLCE, GLE1, GLI2, GLI3
- GLIS2, GLMN, GLOD4, GLP1R, GLRA2, GLRA3, GLRX2, GLRX5, GLS2, GLTP, GLUD2, GLUL, GM2A, GMDS, GMEB1, GMEB2, GMFB, GMPR2, GMPS, GNA11, GNA12, GNA14, GNAI1, GNAI2, GNAI3, GNAL, GNAO1, GNAQ, GNAS, GNAT1, GNAT2, GNAZ, GNB1, GNB3, GNB4, GNB5, GNE, GNG10, GNG12, GNG13, GNG7, GNGT1, GNL3, GNPAT, GNPNAT1, GOLGA4, GOLM1, GOLPH3, GOPC, GORASP1
- GORASP2, GOSR2, GOT1, GOT2, GP1BA, GP2, GP5, GP9, GPC2, GPC3, GPC4, GPC5, GPC6, GPHN, GPM6A, GPM6B, GPR155, GPR26, GPR50, GPR65, GPR68, GPRC5A, GPRC5B, GPRC5D, GPS1, GPS2, GPSM1, GPSM2, GPT, GPT2, GRAP2, GRB10, GRB14, GRB2, GRB7, GRHL1, GRHPR, GRIA1, GRIA2, GRIK1, GRIK2, GRIK3, GRIK4, GRIK5, GRIN1, GRIN2A, GRIN2B, GRIPAP1, GRK1, GRK2
- GRK3, GRK4, GRK5, GRK6, GRM1, GRM2, GRM3, GRM7, GRPEL1, GRPEL2, GRSF1, GRWD1, GSN, GSPT1, GSPT2, GSR, GSTA2, GSTA3, GSTA5, GSTK1, GSTM1, GSTM2, GSTM3, GSTM4, GSTM5, GSTO1, GSTT1, GSTT2, GSTT2B, GSTZ1, GTF2A1, GTF2A2, GTF2F1, GTF2F2, GTF2H1, GTF2H2, GTF2H3, GTF2H4, GTF2H5, GTF2I, GTF2IRD1, GTF2IRD2, GTF2IRD2B, GTF3C1, GTF3C2, GTF3C3, GTF3C4, GTF3C5, GTPBP1, GTPBP4
- GTSE1, GUCY1B1, GUCY2C, GUK1, GUSB, GYPA, GYPC, GZMA, GZMB, GZMH, H1-0, H1-10, H1-3, H1-4, H1-6, H2AB1, H2AB3, H2AC12, H2AC14, H2AC4, H2AJ, H2AX, H2AZ2, H2BC1, H2BC11, H2BC12L, H2BC14, H2BC15, H2BC17, H2BC26, H3C11, H3C15, H4C4, H4C7, H6PD, HAAO, HADH, HAGH, HAL, HAO1, HAP1, HARS2, HAS2, HAS3, HASPIN, HAT1, HAX1, HBEGF, HBP1, HCFC1
- HCK, HCN1, HCN2, HCN4, HCRTR1, HCST, HDAC1, HDAC10, HDAC11, HDAC2, HDAC3, HDAC4, HDAC5, HDAC6, HDAC7, HDAC8, HDAC9, HDC, HDGF, HDGFL2, HDGFL3, HDHD2, HEBP2, HECW1, HELB, HELQ, HERC1, HERC3, HERC4, HERC6, HESX1, HEXA, HEXB, HEXIM1, HEY1, HEY2, HGF, HIBADH, HIC1, HIC2, HIF1A, HIF3A, HIGD1A, HINFP, HINT1, HINT2, HIP1, HIP1R, HIPK2, HIRA
- HIRIP3, HIVEP1, HIVEP2, HIVEP3, HK1, HK2, HLA-DMA, HLA-DMB, HLA-DOA, HLA-DOB, HLA-DQA1, HLA-DQA2, HLA-DQB1, HLA-DQB2, HLA-DRA, HLA-DRB1, HLA-DRB3, HLA-DRB4, HLTF, HMBOX1, HMBS, HMG20A, HMG20B, HMGA1, HMGA2, HMGB1, HMGB2, HMGB3, HMGCL, HMGCR, HMGCS1, HMGCS2, HMGN1, HMGXB4, HMMR, HMOX1, HMOX2, HMX2, HNF1A, HNF1B, HNF4A, HNMT, HNRNPA0, HNRNPA1, HNRNPA2B1, HNRNPAB, HNRNPC, HNRNPD, HNRNPDL, HNRNPF
- HNRNPH1, HNRNPH2, HNRNPH3, HNRNPK, HNRNPL, HNRNPLL, HNRNPM, HNRNPR, HNRNPU, HNRNPUL1, HOMER1, HOMER3, HOOK1, HOOK3, HOXA1, HOXA10, HOXA3, HOXA5, HOXA7, HOXA9, HOXB5, HOXB6, HOXB7, HOXB9, HOXC4, HOXC6, HOXC8, HOXC9, HOXD9, HP1BP3, HPCA, HPCAL4, HPF1, HPGDS, HPN, HPRT1, HPS1, HPS4, HPSE, HRAS, HSBP1, HSCB, HSD11B1, HSD17B1, HSD17B11, HSD17B12, HSD17B4, HSD17B6, HSD17B8, HSD3B1
- HSD3B2, HSF1, HSF2BP, HSF4, HSP90AA1, HSP90AB1, HSP90B1, HSPA1A, HSPA1B, HSPA1L, HSPA2, HSPA4, HSPA6, HSPA8, HSPA9, HSPB1, HSPB2, HSPB8, HSPD1, HSPH1, HTR1A, HTR2A, HTR3A, HTRA2, HTT, HUNK, HUS1, HUWE1, HYCC1, HYOU1, IAPP, IARS1, IARS2, ICAM1, ICAM2, ICAM3, ICAM4, ICAM5, ICE2, ICOSLG, ID1, ID2, ID3, IDE, IDH1, IDH3A, IDH3B, IDH3G, IDI1, IDO1
- IDS, IDUA, IER5, IFFO1, IFI16, IFIH1, IFIT1, IFIT2, IFIT3, IFITM1, IFITM3, IFNAR1, IFNAR2, IFNB1, IFNLR1, IFRD2, IFT172, IFT88, IGBP1, IGDCC4, IGF1, IGF1R, IGF2BP1, IGF2BP2, IGF2BP3, IGFBP3, IGFBP5, IGHMBP2, IGSF8, IKBKB, IKBKG, IKZF3, IKZF4, IL10RB, IL11RA, IL12RB1, IL13RA2, IL15, IL15RA, IL17RA, IL17RC, IL18, IL18RAP, IL1A, IL1RN, IL20RA, IL21R, IL27RA, IL2RA, IL2RB
- IL31RA, IL4R, IL5RA, IL6R, IL6ST, IL7R, ILF2, ILF3, ILK, ILKAP, IMP3, IMP4, IMPA1, INCENP, ING1, ING2, ING3, ING4, ING5, INHA, INO80, INPP5B, INPP5D, INPP5K, INSIG1, INSR, INSRR, IP6K1, IPCEF1, IPMK, IPO11, IPO13, IPO4, IPO5, IQCE, IRAK1, IRAK2, IRAK4, IREB2, IRF2, IRF2BP2, IRF2BPL, IRF4, IRF5, IRF9, ISCA1, ISCU, ISG15, ISG20L2, ISX
- ISY1, ITCH, ITGA1, ITGA10, ITGA11, ITGA2, ITGA2B, ITGA3, ITGA4, ITGA5, ITGA6, ITGA8, ITGA9, ITGAL, ITGAM, ITGAV, ITGAX, ITGB1, ITGB1BP1, ITGB2, ITGB3, ITGB4, ITGB5, ITGB6, ITGB8, ITK, ITM2A, ITPA, ITPKA, ITPR3, ITSN1, ITSN2, IVD, JAG1, JAG2, JAK1, JAK2, JAM2, JAM3, JARID2, JAZF1, JDP2, JMJD1C, JMJD7, JPT2, JUN, JUNB, KALRN, KANK1, KANSL1
- KAT2B, KAT5, KAT6A, KAT6B, KAT8, KATNA1, KATNB1, KAZN, KBTBD4, KBTBD8, KCMF1, KCNA1, KCNA2, KCNA3, KCNA5, KCNA6, KCNAB1, KCNAB2, KCNAB3, KCNB1, KCNB2, KCNC3, KCNC4, KCND2, KCND3, KCNE1, KCNE2, KCNE3, KCNF1, KCNG4, KCNH1, KCNH2, KCNIP1, KCNIP2, KCNIP3, KCNIP4, KCNJ10, KCNJ11, KCNJ12, KCNJ8, KCNK1, KCNK13, KCNK2, KCNK4, KCNMB3, KCNN2, KCNN4, KCNQ1, KCNQ2, KCNQ3
- KCNQ4, KCNQ5, KCTD13, KDM1A, KDM2A, KDM2B, KDM3B, KDM4C, KDM5A, KDM5B, KDM5C, KDM6A, KEAP1, KGD4, KHDRBS1, KHDRBS2, KHK, KHSRP, KIDINS220, KIF11, KIF13B, KIF15, KIF18A, KIF1A, KIF1C, KIF20A, KIF21A, KIF22, KIF23, KIF2A, KIF2C, KIF3B, KIF5A, KIF5B, KIFC3, KIN, KIR2DL4, KIRREL2, KISS1R, KITLG, KL, KLC1, KLC2, KLHDC2, KLHL15, KLHL17, KLHL20, KLHL7, KLK10, KLK6
- KLK7, KLRB1, KLRC1, KLRD1, KLRF1, KLRG1, KLRK1, KMO, KMT2B, KMT2C, KMT2D, KMT5B, KNL1, KPNA1, KPNA3, KPNA4, KPNA5, KPNA6, KPNB1, KRAS, KREMEN1, KREMEN2, KRI1, KRIT1, KRT18, KRT222, KRT4, KRT8, KSR1, KYAT1, L3MBTL2, L3MBTL3, LACTB, LAD1, LAG3, LAGE3, LAIR1, LALBA, LAMP1, LAMP2, LANCL2, LARGE1, LARP1, LAT, LATS1, LATS2, LCAT, LCK, LCOR, LCORL
- LCP1, LCP2, LDB2, LDB3, LDHB, LDLRAP1, LEMD3, LENEP, LEPR, LETM1, LGALS1, LGALS14, LGALS2, LGALS3, LGALS4, LGALS8, LGALS9, LGALSL, LGMN, LHX2, LHX4, LHX6, LIAS, LIFR, LIG3, LIG4, LILRB1, LIMA1, LIMK1, LIMK2, LIMS1, LIN9, LINGO1, LINGO2, LIPA, LIPH, LITAF, LLGL1, LMAN1, LMAN2L, LMBR1, LMCD1, LMNA, LMNB1, LMNB2, LMO4, LMO7, LNPEP, LONP1, LOXL2
- LPAR2, LPAR3, LPIN1, LPIN2, LPIN3, LPL, LPP, LRP1, LRP10, LRP6, LRRC8C, LRSAM1, LSM1, LSM3, LSM5, LSM6, LSP1, LTA, LTB, LTBR, LTC4S, LUC7L, LUC7L2, LUC7L3, LVRN, LY6G5B, LY6G6D, LY86, LY96, LYAR, LYN, LYPLA1, LZTR1, M6PR, MAB21L1, MAB21L2, MACF1, MACROH2A1, MACROH2A2, MAD1L1, MAD2L1BP, MAD2L2, MADCAM1, MAF, MAF1, MAFA, MAFB, MAFF, MAFG, MAFK
- MAG, MAGEA10, MAGEA11, MAGEC1, MAGED1, MAGI1, MAGI2, MAGI3, MAGOH, MAGT1, MAK, MAK16, MALL, MALT1, MAMDC4, MAML1, MAML2, MAML3, MAN1A2, MAN1B1, MAN2A1, MAN2A2, MAN2B1, MANEA, MANF, MAOA, MAOB, MAP1A, MAP1B, MAP1LC3A, MAP1LC3B, MAP2K1, MAP2K2, MAP2K3, MAP2K4, MAP2K5, MAP2K6, MAP2K7, MAP3K11, MAP3K14, MAP3K2, MAP3K20, MAP3K3, MAP3K5, MAP3K7, MAP3K8, MAP4, MAP4K1, MAP4K2, MAP4K4
- MAP4K5, MAP7D1, MAPK1, MAPK10, MAPK11, MAPK12, MAPK13, MAPK14, MAPK3, MAPK4, MAPK6, MAPK7, MAPK8, MAPK8IP1, MAPK8IP2, MAPK8IP3, MAPK9, MAPKAP1, MAPKAPK2, MAPKAPK3, MAPKAPK5, MAPT, MARCHF8, MARCKS, MARK1, MARK2, MARK3, MARK4, MARS1, MAST1, MAST3, MAT1A, MAT2A, MAT2B, MATK, MATR3, MAX, MAZ, MBD1, MBD2, MBD3, MBD3L1, MBNL1, MBP, MC2R, MCAT, MCC, MCCC2, MCFD2, MCL1
- MCM10, MCM2, MCM3, MCM4, MCM5, MCM6, MCM7, MCM8, MCOLN1, MCOLN3, MCRS1, MCTS1, MCUB, MDC1, MDGA1, MDH2, MDM2, MDM4, MDN1, ME1, ME2, ME3, MECOM, MECP2, MECR, MED1, MED13, MED14, MED15, MED21, MED23, MED26, MED28, MED6, MEF2A, MEF2C, MEF2D, MEFV, MEGF8, MEIS1, MEIS2, MEN1, MEOX1, MEOX2, MEP1B, MERTK, MEST, METTL17, MEX3B, MFGE8

Category: intracellular (part 1 of 2)